Transport, Inner Membrane in Escherichia coli DH5[alpha] (part 1 of 2)
Subsystem of iEC1368_DH5a, a genome-scale metabolic model of Escherichia coli DH5[alpha]. It holds 332 reactions and 243 genes.
The model file names no subsystems; reactions are grouped by the subsystem or pathway that their identifiers have in BiGG, VMH, KEGG or MetaCyc, so a group may be only a fragment of its pathway.

reaction | equation | compartment | EC | gene rule | PMID
2,3-diaminopropionate transport in via proton symport | 2,3-diaminopropionate [periplasm] + H+ [periplasm] => 2,3-diaminopropionate [cytosol] + H+ [cytosol] | several | - | - | -
2-Acyl-sn-glycero-3-phosphatidate (n-C12:0) transporter via facilitated diffusion (periplasm) | 2-dodecanoyl-sn-glycerol 3-phosphate [periplasm] => 2-dodecanoyl-sn-glycerol 3-phosphate [cytosol] | several | - | LplT [locus_526] | -
2-Acyl-sn-glycero-3-phosphatidate (n-C14:0) transporter via facilitated diffusion (periplasm) | 2-tetradecanoyl-sn-glycerol 3-phosphate [periplasm] => 2-tetradecanoyl-sn-glycerol 3-phosphate [cytosol] | several | - | LplT [locus_526] | -
2-Acyl-sn-glycero-3-phosphatidate (n-C14:1) transporter via facilitated diffusion (periplasm) | 2-tetradec-7-enoyl-sn-glycerol 3-phosphate [periplasm] => 2-tetradec-7-enoyl-sn-glycerol 3-phosphate [cytosol] | several | - | LplT [locus_526] | -
2-Acyl-sn-glycero-3-phosphatidate (n-C16:0) transporter via facilitated diffusion (periplasm) | 2-hexadecanoyl-sn-glycerol 3-phosphate [periplasm] => 2-hexadecanoyl-sn-glycerol 3-phosphate [cytosol] | several | - | LplT [locus_526] | -
2-Acyl-sn-glycero-3-phosphatidate (n-C16:1) transporter via facilitated diffusion (periplasm) | 2-hexadec-9-enoyl-sn-glycerol 3-phosphate [periplasm] => 2-hexadec-9-enoyl-sn-glycerol 3-phosphate [cytosol] | several | - | LplT [locus_526] | -
2-Acyl-sn-glycero-3-phosphatidate (n-C18:0) transporter via facilitated diffusion (periplasm) | 2-octadecanoyl-sn-glycerol 3-phosphate [periplasm] => 2-octadecanoyl-sn-glycerol 3-phosphate [cytosol] | several | - | LplT [locus_526] | -
2-Acyl-sn-glycero-3-phosphatidate (n-C18:1) transporter via facilitated diffusion (periplasm) | 2-octadec-11-enoyl-sn-glycerol 3-phosphate [periplasm] => 2-octadec-11-enoyl-sn-glycerol 3-phosphate [cytosol] | several | - | LplT [locus_526] | -
2-Acyl-sn-glycero-3-phosphoethanolamine (n-C12:0) transporter via facilitated diffusion (periplasm) | 2-Acyl-sn-glycero-3-phosphoethanolamine (n-C12:0) [periplasm] => 2-Acyl-sn-glycero-3-phosphoethanolamine (n-C12:0) [cytosol] | several | - | LplT [locus_526] | -
2-Acyl-sn-glycero-3-phosphoethanolamine (n-C14:0) transporter via facilitated diffusion (periplasm) | 2-Acyl-sn-glycero-3-phosphoethanolamine (n-C14:0) [periplasm] => 2-Acyl-sn-glycero-3-phosphoethanolamine (n-C14:0) [cytosol] | several | - | LplT [locus_526] | -
2-Acyl-sn-glycero-3-phosphoethanolamine (n-C14:1) transporter via facilitated diffusion (periplasm) | 2-Acyl-sn-glycero-3-phosphoethanolamine (n-C14:1) [periplasm] => 2-Acyl-sn-glycero-3-phosphoethanolamine (n-C14:1) [cytosol] | several | - | LplT [locus_526] | -
1,2 diacylglycerol transport via flipping (periplasm to cytoplasm, n-C12:0) | 1,2-Diacyl-sn-glycerol (didodecanoyl, n-C12:0) [periplasm] => 1,2-Diacyl-sn-glycerol (didodecanoyl, n-C12:0) [cytosol] | several | - | - | -
1,2 diacylglycerol transport via flipping (periplasm to cytoplasm, n-C14:0) | 1,2-Diacyl-sn-glycerol (ditetradecanoyl, n-C14:0) [periplasm] => 1,2-Diacyl-sn-glycerol (ditetradecanoyl, n-C14:0) [cytosol] | several | - | - | -
1,2 diacylglycerol transport via flipping (periplasm to cytoplasm, n-C14:1) | 1,2-Diacyl-sn-glycerol (ditetradec-7-enoyl, n-C14:1) [periplasm] => 1,2-Diacyl-sn-glycerol (ditetradec-7-enoyl, n-C14:1) [cytosol] | several | - | - | -
2-Acyl-sn-glycero-3-phosphoethanolamine (n-C16:0) transporter via facilitated diffusion (periplasm) | 2-Acyl-sn-glycero-3-phosphoethanolamine (n-C16:0) [periplasm] => 2-Acyl-sn-glycero-3-phosphoethanolamine (n-C16:0) [cytosol] | several | - | LplT [locus_526] | -
1,2 diacylglycerol transport via flipping (periplasm to cytoplasm, n-C16:0) | 1,2-Diacyl-sn-glycerol (dihexadecanoyl, n-C16:0) [periplasm] => 1,2-Diacyl-sn-glycerol (dihexadecanoyl, n-C16:0) [cytosol] | several | - | - | -
1,2 diacylglycerol transport via flipping (periplasm to cytoplasm, n-C16:1) | 1,2-Diacyl-sn-glycerol (dihexadec-9-enoyl, n-C16:1) [periplasm] => 1,2-Diacyl-sn-glycerol (dihexadec-9-enoyl, n-C16:1) [cytosol] | several | - | - | -
2-Acyl-sn-glycero-3-phosphoethanolamine (n-C16:1) transporter via facilitated diffusion (periplasm) | 2-Acyl-sn-glycero-3-phosphoethanolamine (n-C16:1) [periplasm] => 2-Acyl-sn-glycero-3-phosphoethanolamine (n-C16:1) [cytosol] | several | - | LplT [locus_526] | -
1,2 diacylglycerol transport via flipping (periplasm to cytoplasm, n-C18:0) | 1,2-Diacyl-sn-glycerol (dioctadecanoyl, n-C18:0) [periplasm] => 1,2-Diacyl-sn-glycerol (dioctadecanoyl, n-C18:0) [cytosol] | several | - | - | -
1,2 diacylglycerol transport via flipping (periplasm to cytoplasm, n-C18:1) | 1,2-Diacyl-sn-glycerol (dioctadec-11-enoyl, n-C18:1) [periplasm] => 1,2-Diacyl-sn-glycerol (dioctadec-11-enoyl, n-C18:1) [cytosol] | several | - | - | -
2-Acyl-sn-glycero-3-phosphoethanolamine (n-C18:0) transporter via facilitated diffusion (periplasm) | 2-Acyl-sn-glycero-3-phosphoethanolamine (n-C18:0) [periplasm] => 2-Acyl-sn-glycero-3-phosphoethanolamine (n-C18:0) [cytosol] | several | - | LplT [locus_526] | -
(R)-Propane-1,2-diol facilitated transport (periplasm) | (R)-Propane-1,2-diol [periplasm] <=> (R)-Propane-1,2-diol [cytosol] | several | - | - | -
(S)-Propane-1,2-diol facilitated transport (periplasm) | (S)-Propane-1,2-diol [periplasm] <=> (S)-Propane-1,2-diol [cytosol] | several | - | - | -
1,4-alpha-D-glucan transport via ABC system (periplasm) | 1,4-alpha-D-glucan [periplasm] + ATP [cytosol] + H2O [cytosol] => 1,4-alpha-D-glucan [cytosol] + ADP [cytosol] + H+ [cytosol] + Phosphate [cytosol] | several | - | MalE [locus_1050] and MalF [locus_1049] and MalG [locus_1048] and MalK [locus_1051] | -
2-Acyl-sn-glycero-3-phosphoethanolamine (n-C18:1) transporter via facilitated diffusion (periplasm) | 2-Acyl-sn-glycero-3-phosphoethanolamine (n-C18:1) [periplasm] => 2-Acyl-sn-glycero-3-phosphoethanolamine (n-C18:1) [cytosol] | several | - | LplT [locus_526] | -
Acetoacetate transport via proton symport  (periplasm) | Acetoacetate [periplasm] + H+ [periplasm] <=> Acetoacetate [cytosol] + H+ [cytosol] | several | - | AtoE [locus_992] | -
Acetaldehyde reversible transport (periplasm) | Acetaldehyde [periplasm] <=> Acetaldehyde [cytosol] | several | - | none (spontaneous) | -
2-Acyl-sn-glycero-3-phosphoglycerol (n-C12:0) transporter via facilitated diffusion (periplasm) | 2-Acyl-sn-glycero-3-phosphoglycerol (n-C12:0) [periplasm] => 2-Acyl-sn-glycero-3-phosphoglycerol (n-C12:0) [cytosol] | several | - | LplT [locus_526] | -
5-Dehydro-D-gluconate transport via proton symport, reversible (periplasm) | 5-Dehydro-D-gluconate [periplasm] + H+ [periplasm] <=> 5-Dehydro-D-gluconate [cytosol] + H+ [cytosol] | several | - | IdnT [locus_3451] | -
N-Acetyl-D-glucosamine transport via PEP:Pyr PTS  (periplasm) | N-Acetyl-D-glucosamine [periplasm] + Phosphoenolpyruvate [cytosol] => N-Acetyl-D-glucosamine 6-phosphate [cytosol] + Pyruvate [cytosol] | several | - | (Crr [locus_1410] and PtsG [locus_2778] and PtsH [locus_1412] and PtsI [locus_1411]) or (NagE [locus_3854] and PtsH [locus_1412] and PtsI [locus_1411]) | -
Pyruvate reversible transport via proton symport (periplasm) | H+ [periplasm] + Pyruvate [periplasm] <=> H+ [cytosol] + Pyruvate [cytosol] | several | - | - | -
2-Acyl-sn-glycero-3-phosphoglycerol (n-C14:0) transporter via facilitated diffusion (periplasm) | 2-Acyl-sn-glycero-3-phosphoglycerol (n-C14:0) [periplasm] => 2-Acyl-sn-glycero-3-phosphoglycerol (n-C14:0) [cytosol] | several | - | LplT [locus_526] | -
5-Methylthio-D-ribose transport via proton symport (periplasm) | 5-Methylthio-D-ribose [cytosol] + H+ [cytosol] => 5-Methylthio-D-ribose [periplasm] + H+ [periplasm] | several | - | - | -
2-Acyl-sn-glycero-3-phosphoglycerol (n-C14:1) transporter via facilitated diffusion (periplasm) | 2-Acyl-sn-glycero-3-phosphoglycerol (n-C14:1) [periplasm] => 2-Acyl-sn-glycero-3-phosphoglycerol (n-C14:1) [cytosol] | several | - | LplT [locus_526] | -
2-Acyl-sn-glycero-3-phosphoglycerol (n-C16:0) transporter via facilitated diffusion (periplasm) | 2-Acyl-sn-glycero-3-phosphoglycerol (n-C16:0) [periplasm] => 2-Acyl-sn-glycero-3-phosphoglycerol (n-C16:0) [cytosol] | several | - | LplT [locus_526] | -
2-Acyl-sn-glycero-3-phosphoglycerol (n-C16:1) transporter via facilitated diffusion (periplasm) | 2-Acyl-sn-glycero-3-phosphoglycerol (n-C16:1) [periplasm] => 2-Acyl-sn-glycero-3-phosphoglycerol (n-C16:1) [cytosol] | several | - | LplT [locus_526] | -
N-acetyl-D-mannosamine transport via PTS  (periplasm) | N-Acetyl-D-mannosamine [periplasm] + Phosphoenolpyruvate [cytosol] => N-Acetyl-D-mannosamine 6-phosphate [cytosol] + Pyruvate [cytosol] | several | - | ManX [locus_565] and ManY [locus_564] and ManZ [locus_563] and PtsH [locus_1412] and PtsI [locus_1411] | -
N-acetylmuramate transport via PEP:Pyr PTS (periplasm) | N-Acetylmuramate [periplasm] + Phosphoenolpyruvate [cytosol] => N-acetylmuramate 6-phosphate [cytosol] + Pyruvate [cytosol] | several | - | Crr [locus_1410] and MurP [locus_1398] and PtsH [locus_1412] and PtsI [locus_1411] | -
N-acetylneuraminate proton symport (periplasm) | N-Acetylneuraminate [periplasm] + H+ [periplasm] => N-Acetylneuraminate [cytosol] + H+ [cytosol] | several | - | NanT [locus_3569] | -
2-Acyl-sn-glycero-3-phosphoglycerol (n-C18:0) transporter via facilitated diffusion (periplasm) | 2-Acyl-sn-glycero-3-phosphoglycerol (n-C18:0) [periplasm] => 2-Acyl-sn-glycero-3-phosphoglycerol (n-C18:0) [cytosol] | several | - | LplT [locus_526] | -
2-Acyl-sn-glycero-3-phosphoglycerol (n-C18:1) transporter via facilitated diffusion (periplasm) | 2-Acyl-sn-glycero-3-phosphoglycerol (n-C18:1) [periplasm] => 2-Acyl-sn-glycero-3-phosphoglycerol (n-C18:1) [cytosol] | several | - | LplT [locus_526] | -
O-Acetyl-L-serine export via facilitated transport | O-Acetyl-L-serine [cytosol] => O-Acetyl-L-serine [periplasm] | several | - | EamB [locus_1251] or EamA [locus_3498] | -
Acetate reversible transport via proton symport (periplasm) | Acetate [periplasm] + H+ [periplasm] <=> Acetate [cytosol] + H+ [cytosol] | several | - | - | -
Na+/Acetate symport (periplasm) | Acetate [periplasm] + Sodium [periplasm] => Acetate [cytosol] + Sodium [cytosol] | several | - | ActP [locus_1090] | -
Adenine transport via proton symport (reversible) (periplasm) | Adenine [periplasm] + H+ [periplasm] <=> Adenine [cytosol] + H+ [cytosol] | several | - | XanP [locus_1899] or PurP [locus_1835] | -
Adenosine transport in via proton symport (periplasm) | Adenosine [periplasm] + H+ [periplasm] => Adenosine [cytosol] + H+ [cytosol] | several | - | NupG [locus_2227] or NupC [locus_812] | -
Adenosine transport in via proton symport (periplasm) | Adenosine [periplasm] + H+ [periplasm] <=> Adenosine [cytosol] + H+ [cytosol] | several | - | XapB [locus_1423] | -
L-alanine transport via ABC system (periplasm) | L-Alanine [periplasm] + ATP [cytosol] + H2O [cytosol] => ADP [cytosol] + L-Alanine [cytosol] + H+ [cytosol] + Phosphate [cytosol] | several | - | LivF [locus_3969] and LivG [locus_3968] and LivH [locus_3966] and LivJ [locus_3962] and LivM [locus_3967] | -
L-alanine transport in via proton symport (periplasm) | L-Alanine [periplasm] + H+ [periplasm] <=> L-Alanine [cytosol] + H+ [cytosol] | several | - | - | -
L-alanine transport in via proton symport (periplasm) | L-Alanine [periplasm] + H+ [periplasm] => L-Alanine [cytosol] + H+ [cytosol] | several | - | CycA [locus_1237] | -
L-alanine transport in via sodium symport (periplasm) | L-Alanine [periplasm] + Sodium [periplasm] => L-Alanine [cytosol] + Sodium [cytosol] | several | - | YaaJ [locus_2385] | -
Adenosylcobalamin transport via ABC system (periplasm) | Adenosylcobalamin [periplasm] + ATP [cytosol] + H2O [cytosol] => Adenosylcobalamin [cytosol] + ADP [cytosol] + H+ [cytosol] + Phosphate [cytosol] | several | - | BtuC [locus_676] and BtuD [locus_678] and BtuF [locus_1475] | -
Allantoin transport in via proton symport (periplasm) | Allantoin [periplasm] + H+ [periplasm] <=> Allantoin [cytosol] + H+ [cytosol] | several | - | YbbW [locus_3896] | -
D-allose transport via ABC system (periplasm) | D-Allose [periplasm] + ATP [cytosol] + H2O [cytosol] => ADP [cytosol] + D-Allose [cytosol] + H+ [cytosol] + Phosphate [cytosol] | several | - | AlsA [locus_1115] and AlsB [locus_1116] and AlsC [locus_1114] | -
2-oxoglutarate reversible transport via symport (periplasm) | 2-Oxoglutarate [periplasm] + H+ [periplasm] <=> 2-Oxoglutarate [cytosol] + H+ [cytosol] | several | - | KgtP [locus_1242] | -
D-alanyl-D-alanine (DalaDala) transport via ABC system (periplasm) | D-Alanyl-D-alanine [periplasm] + ATP [cytosol] + H2O [cytosol] => ADP [cytosol] + D-Alanyl-D-alanine [cytosol] + H+ [cytosol] + Phosphate [cytosol] | several | - | (DdpA [locus_3913] and DdpB [locus_3914] and DdpC [locus_3915] and DdpD [locus_3916] and DdpF [locus_3917]) or (DppA [locus_2947] and DppB [locus_2945] and DppC [locus_2944] and DppD [locus_2943] and DppF [locus_2942]) | -
Aerobactin transport via ABC system (periplasm) | Aerobactin [periplasm] + ATP [cytosol] + H2O [cytosol] => ADP [cytosol] + Aerobactin [cytosol] + H+ [cytosol] + Phosphate [cytosol] | several | - | FhuB [locus_1480] and FhuC [locus_1482] and FhuD [locus_1481] | -
Arbutin transport via PEP:Pyr PTS (periplasm) | Arbutin [periplasm] + Phosphoenolpyruvate [cytosol] => Arbutin 6-phosphate [cytosol] + Pyruvate [cytosol] | several | - | (BglF [locus_1827] and PtsH [locus_1412] and PtsI [locus_1411]) or (AscF [locus_401] and PtsH [locus_1412] and PtsI [locus_1411]) | -
Beta-alanine transport in via proton symport (periplasm) | Beta-Alanine [periplasm] + H+ [periplasm] => Beta-Alanine [cytosol] + H+ [cytosol] | several | - | CycA [locus_1237] | -
Biotin transport via proton symport (periplasm) | Biotin [periplasm] + H+ [periplasm] => Biotin [cytosol] + H+ [cytosol] | several | - | - | -
L-ascorbate transport via PEP:Pyr PTS (periplasm) | L-Ascorbate [periplasm] + Phosphoenolpyruvate [cytosol] => L-ascorbate-6-phosphate [cytosol] + Pyruvate [cytosol] | several | - | PtsH [locus_1412] and PtsI [locus_1411] and UlaC [locus_1225] and UlaB [locus_1224] and UlaA [locus_1223] | -
3-hydroxypropionate transport via proton symport (periplasm) | 3-Hydroxypropanoate [cytosol] + H+ [cytosol] => 3-Hydroxypropanoate [periplasm] + H+ [periplasm] | several | - | - | -
Butanesulfonate transport via ABC system (periplasm) | ATP [cytosol] + Butanesulfonate [periplasm] + H2O [cytosol] => ADP [cytosol] + Butanesulfonate [cytosol] + H+ [cytosol] + Phosphate [cytosol] | several | - | (SsuA [locus_233] and SsuB [locus_230] and SsuC [locus_231]) or (TauA [locus_4316] and TauB [locus_4317] and TauC [locus_4318]) | -
Butyrate transport via proton symport, reversible (periplasm) | Butyrate (n-C4:0) [periplasm] + H+ [periplasm] <=> Butyrate (n-C4:0) [cytosol] + H+ [cytosol] | several | - | AtoE [locus_992] | -
L-asparagine transport via ABC system (periplasm) | L-Asparagine [periplasm] + ATP [cytosol] + H2O [cytosol] => ADP [cytosol] + L-Asparagine [cytosol] + H+ [cytosol] + Phosphate [cytosol] | several | - | - | -
L-asparagine reversible transport via proton symport (periplasm) | L-Asparagine [periplasm] + H+ [periplasm] <=> L-Asparagine [cytosol] + H+ [cytosol] | several | - | AnsP [locus_3512] | -
Arsenite efflux via ATP hydrolysis (periplasm) | Arsenite [cytosol] + ATP [cytosol] + H2O [cytosol] => ADP [cytosol] + Arsenite [periplasm] + H+ [cytosol] + Phosphate [cytosol] | several | 3.6.3.16 | ArsB [locus_4232] | -
Cobinamide transport via ABC system (uptake, periplasm) | ATP [cytosol] + Cobinamide [periplasm] + H2O [cytosol] => ADP [cytosol] + Cobinamide [cytosol] + H+ [cytosol] + Phosphate [cytosol] | several | 3.6.3.33 | BtuC [locus_676] and BtuD [locus_678] and BtuF [locus_1475] | -
Cob(1)alamin transport via ABC system (periplasm) | ATP [cytosol] + Cob(I)alamin [periplasm] + H2O [cytosol] => ADP [cytosol] + Cob(I)alamin [cytosol] + H+ [cytosol] + Phosphate [cytosol] | several | 3.6.3.33 | BtuC [locus_676] and BtuD [locus_678] and BtuF [locus_1475] | -
L-aspartate transport via ABC system (periplasm) | L-Aspartate [periplasm] + ATP [cytosol] + H2O [cytosol] => ADP [cytosol] + L-Aspartate [cytosol] + H+ [cytosol] + Phosphate [cytosol] | several | 3.6.3.21 | GltI [locus_3342] and GltJ [locus_3341] and GltK [locus_3340] and GltL [locus_3339] | -
L-aspartate transport in via proton symport (periplasm) | L-Aspartate [periplasm] + H+ [periplasm] <=> L-Aspartate [cytosol] + H+ [cytosol] | several | - | - | -
Aspartate transport via proton symport (2 H) (periplasm) | L-Aspartate [periplasm] + 2 H+ [periplasm] => L-Aspartate [cytosol] + 2 H+ [cytosol] | several | - | DctA [locus_2928] | -
L-asparate transport via proton symport (3 H) (periplasm) | L-Aspartate [periplasm] + 3 H+ [periplasm] => L-Aspartate [cytosol] + 3 H+ [cytosol] | several | - | DcuA [locus_1169] or DcuB [locus_1152] | -
L-aspartate transport in via proton symport (periplasm) | L-Aspartate [periplasm] + H+ [periplasm] => L-Aspartate [cytosol] + H+ [cytosol] | several | - | GltP [locus_1101] | -
Crotonobetaine transport via ABC system (periplasm) | ATP [cytosol] + Crotonobetaine [periplasm] + H2O [cytosol] => ADP [cytosol] + Crotonobetaine [cytosol] + H+ [cytosol] + Phosphate [cytosol] | several | - | ProV [locus_361] and ProW [locus_362] and ProX [locus_363] | -
Cronobetaine outward transport (H+ antiport) | Crotonobetaine [periplasm] + H+ [periplasm] <=> Crotonobetaine [cytosol] + H+ [cytosol] | several | - | ProP [locus_1140] | -
L-Cysteinylglycine (Cys-Gly) transport via ABC system (periplasm) | ATP [cytosol] + Cys Gly [periplasm] + H2O [cytosol] => ADP [cytosol] + Cys Gly [cytosol] + H+ [cytosol] + Phosphate [cytosol] | several | - | DppA [locus_2947] and DppB [locus_2945] and DppC [locus_2944] and DppD [locus_2943] and DppF [locus_2942] | -
Choline transport via ABC system (periplasm) | ATP [cytosol] + Choline [periplasm] + H2O [cytosol] => ADP [cytosol] + Choline [cytosol] + H+ [cytosol] + Phosphate [cytosol] | several | - | YehW [locus_2561] and YehX [locus_2560] and YehY [locus_2559] and OsmF [locus_2558] | -
Choline transport via proton symport (periplasm) | Choline [periplasm] + H+ [periplasm] => Choline [cytosol] + H+ [cytosol] | several | - | Deleted [deleted] or YeaV [locus_583] | -
Chitobiose transport via PEP:Pyr PTS (periplasm) | N,N'-diacetylchitobiose [periplasm] + Phosphoenolpyruvate [cytosol] => Diacetylchitobiose-6-phosphate [cytosol] + Pyruvate [cytosol] | several | - | PtsI [locus_1411] | -
Cyanate transport via proton symport (periplasm) | Cyanate [periplasm] + H+ [periplasm] => Cyanate [cytosol] + H+ [cytosol] | several | - | CynX [locus_3718] | -
D-cysteine uptake via ABC system (periplasm) | ATP [cytosol] + D-Cysteine [periplasm] + H2O [cytosol] => ADP [cytosol] + D-Cysteine [cytosol] + H+ [cytosol] + Phosphate [cytosol] | several | - | - | -
Deoxycytidine transport in via proton symport (periplasm) | Deoxycytidine [periplasm] + H+ [periplasm] => Deoxycytidine [cytosol] + H+ [cytosol] | several | - | NupC [locus_812] or NupG [locus_2227] | -
2-dehydro-3-deoxy-D-gluconate transport via proton symport, reversible (periplasm) | 2-Dehydro-3-deoxy-D-gluconate [periplasm] + H+ [periplasm] <=> 2-Dehydro-3-deoxy-D-gluconate [cytosol] + H+ [cytosol] | several | - | KdgT [locus_2857] | -
Cytidine transport in via proton symport (periplasm) | Cytidine [periplasm] + H+ [periplasm] => Cytidine [cytosol] + H+ [cytosol] | several | - | NupC [locus_812] or NupG [locus_2227] | -
Cytidine transport in via proton symport (periplasm) | Cytidine [periplasm] + H+ [periplasm] <=> Cytidine [cytosol] + H+ [cytosol] | several | - | XapB [locus_1423] | -
Deoxyguanosine transport in via proton symport (periplasm) | Deoxyguanosine [periplasm] + H+ [periplasm] => Deoxyguanosine [cytosol] + H+ [cytosol] | several | - | NupG [locus_2227] | -
D-lactate transport via proton symport (periplasm) | H+ [periplasm] + D-Lactate [periplasm] <=> H+ [cytosol] + D-Lactate [cytosol] | several | - | LldP [locus_1950] or GlcA [locus_2238] | -
Deoxyadenosine transport in via proton symport (periplasm) | Deoxyadenosine [periplasm] + H+ [periplasm] => Deoxyadenosine [cytosol] + H+ [cytosol] | several | - | NupG [locus_2227] or NupC [locus_812] | -
Dihydroxyacetone transport via facilitated diffusion (periplasm) | Dihydroxyacetone [periplasm] <=> Dihydroxyacetone [cytosol] | several | - | - | -
D-alanine transport in via proton symport (periplasm) | D-Alanine [periplasm] + H+ [periplasm] => D-Alanine [cytosol] + H+ [cytosol] | several | - | CycA [locus_1237] | -
M-diaminopimelic acid ABC transport (periplasm) | Meso-2,6-Diaminoheptanedioate [periplasm] + ATP [cytosol] + H2O [cytosol] => Meso-2,6-Diaminoheptanedioate [cytosol] + ADP [cytosol] + H+ [cytosol] + Phosphate [cytosol] | several | - | - | -
CO2 transporter via diffusion (periplasm) | CO2 [periplasm] <=> CO2 [cytosol] | several | - | none (spontaneous) | -
Dimethyl sulfoxide transport via diffusion (periplasm) | Dimethyl sulfoxide [periplasm] <=> Dimethyl sulfoxide [cytosol] | several | - | none (spontaneous) | -
Deoxyinosine transport in via proton symport (periplasm) | Deoxyinosine [periplasm] + H+ [periplasm] => Deoxyinosine [cytosol] + H+ [cytosol] | several | - | NupG [locus_2227] | -
D-serine transport in via proton symport (periplasm) | H+ [periplasm] + D-Serine [periplasm] => H+ [cytosol] + D-Serine [cytosol] | several | - | CycA [locus_1237] | -
Deoxyuridine transport in via proton symport (periplasm) | Deoxyuridine [periplasm] + H+ [periplasm] => Deoxyuridine [cytosol] + H+ [cytosol] | several | - | NupG [locus_2227] or NupC [locus_812] | -
Ethanolamine transport in via proton symport | Ethanolamine [periplasm] + H+ [periplasm] => Ethanolamine [cytosol] + H+ [cytosol] | several | - | - | -
Ethanesulfonate transport via ABC system (periplasm) | ATP [cytosol] + Ethanesulfonate [periplasm] + H2O [cytosol] => ADP [cytosol] + Ethanesulfonate [cytosol] + H+ [cytosol] + Phosphate [cytosol] | several | - | SsuA [locus_233] and SsuB [locus_230] and SsuC [locus_231] | -
Ethanol reversible transport via diffusion (periplasm) | Ethanol [periplasm] <=> Ethanol [cytosol] | several | - | none (spontaneous) | -
Fructose-6-phosphate transport via phosphate antiport (periplasm) | D-Fructose 6-phosphate [periplasm] + 2 Phosphate [cytosol] => D-Fructose 6-phosphate [cytosol] + 2 Phosphate [periplasm] | several | - | UhpT [locus_1885] | -
Coprogen transport via ABC system (periplasm) | ATP [cytosol] + Coprogen [periplasm] + H2O [cytosol] => ADP [cytosol] + Coprogen [cytosol] + H+ [cytosol] + Phosphate [cytosol] | several | - | FhuB [locus_1480] and FhuC [locus_1482] and FhuD [locus_1481] | -
Formaldehyde transport via diffusion (periplasm) | Formaldehyde [periplasm] <=> Formaldehyde [cytosol] | several | - | none (spontaneous) | -
Fructoselysine transport via proton symport (periplasm) | Fructoselysine [periplasm] + H+ [periplasm] => Fructoselysine [cytosol] + H+ [cytosol] | several | - | FrlA [locus_2672] | -
D-fructuronate transport via proton symport, reversible (periplasm) | D-Fructuronate [periplasm] + H+ [periplasm] <=> D-Fructuronate [cytosol] + H+ [cytosol] | several | - | GntP [locus_2481] | -
L-carnitine transport via ABC system (periplasm) | ATP [cytosol] + L-Carnitine [periplasm] + H2O [cytosol] => ADP [cytosol] + L-Carnitine [cytosol] + H+ [cytosol] + Phosphate [cytosol] | several | - | ProV [locus_361] and ProW [locus_362] and ProX [locus_363] | -
L-carnitine outward transport (H+ antiport) | L-Carnitine [periplasm] + H+ [periplasm] <=> L-Carnitine [cytosol] + H+ [cytosol] | several | - | ProP [locus_1140] | -
Fructose transport via PEP:Pyr PTS (f6p generating) (periplasm) | D-Fructose [periplasm] + Phosphoenolpyruvate [cytosol] => D-Fructose 6-phosphate [cytosol] + Pyruvate [cytosol] | several | - | ManX [locus_565] and ManY [locus_564] and ManZ [locus_563] and PtsH [locus_1412] and PtsI [locus_1411] | -
D-fructose transport via PEP:Pyr PTS (periplasm) | D-Fructose [periplasm] + Phosphoenolpyruvate [cytosol] => D-Fructose 1-phosphate [cytosol] + Pyruvate [cytosol] | several | - | FruA [locus_2518] and FruB [locus_2516] and PtsH [locus_1412] and PtsI [locus_1411] | -
Enterochelin transport (secretion) | Enterochelin [cytosol] + H+ [periplasm] => Enterochelin [periplasm] + H+ [cytosol] | several | - | EntS [locus_3274] | -
L-fucose transport via proton symport (periplasm) | L-Fucose [periplasm] + H+ [periplasm] <=> L-Fucose [cytosol] + H+ [cytosol] | several | - | FucP [locus_494] | -
Fumarate transport via proton symport (2 H) (periplasm) | Fumarate [periplasm] + 2 H+ [periplasm] => Fumarate [cytosol] + 2 H+ [cytosol] | several | - | DctA [locus_2928] | -
Fumarate transport via proton symport (3 H) (periplasm) | Fumarate [periplasm] + 3 H+ [periplasm] => Fumarate [cytosol] + 3 H+ [cytosol] | several | - | DcuA [locus_1169] or DcuB [locus_1152] or DcuC [locus_3306] | -
Carnitine/butyrobetaine antiporter (periplasm) | L-Carnitine [periplasm] + Gamma-butyrobetaine [cytosol] => L-Carnitine [cytosol] + Gamma-butyrobetaine [periplasm] | several | - | CaiT [locus_1600] | -
Sn-glycerol-3-phosphocholine transport via ABC system (periplasm) | ATP [cytosol] + Sn-Glycero-3-phosphocholine [periplasm] + H2O [cytosol] => ADP [cytosol] + Sn-Glycero-3-phosphocholine [cytosol] + H+ [cytosol] + Phosphate [cytosol] | several | - | UgpA [locus_3972] and UgpB [locus_3971] and UgpC [locus_3974] and UgpE [locus_3973] | -
Sn-glycerol-3-phosphoethanolamine transport via ABC system (periplasm) | ATP [cytosol] + Sn-Glycero-3-phosphoethanolamine [periplasm] + H2O [cytosol] => ADP [cytosol] + Sn-Glycero-3-phosphoethanolamine [cytosol] + H+ [cytosol] + Phosphate [cytosol] | several | - | UgpA [locus_3972] and UgpB [locus_3971] and UgpC [locus_3974] and UgpE [locus_3973] | -
Sn-glycerol-3-phosphoethanolamine transport via ABC system (periplasm) | ATP [cytosol] + Sn-Glycero-3-phospho-1-inositol [periplasm] + H2O [cytosol] => ADP [cytosol] + Sn-Glycero-3-phospho-1-inositol [cytosol] + H+ [cytosol] + Phosphate [cytosol] | several | - | UgpA [locus_3972] and UgpB [locus_3971] and UgpC [locus_3974] and UgpE [locus_3973] | -
Sn-glycerol-3-phosphoserine transport via ABC system (periplasm) | ATP [cytosol] + Glycerophosphoserine [periplasm] + H2O [cytosol] => ADP [cytosol] + Glycerophosphoserine [cytosol] + H+ [cytosol] + Phosphate [cytosol] | several | - | UgpA [locus_3972] and UgpB [locus_3971] and UgpC [locus_3974] and UgpE [locus_3973] | -
Sn-glycerol-3-phosphoglycerol transport via ABC system (periplasm) | ATP [cytosol] + Glycerophosphoglycerol [periplasm] + H2O [cytosol] => ADP [cytosol] + Glycerophosphoglycerol [cytosol] + H+ [cytosol] + Phosphate [cytosol] | several | - | UgpA [locus_3972] and UgpB [locus_3971] and UgpC [locus_3974] and UgpE [locus_3973] | -
Glucose-6-phosphate transport via phosphate antiport (periplasm) | D-Glucose 6-phosphate [periplasm] + 2 Phosphate [cytosol] => D-Glucose 6-phosphate [cytosol] + 2 Phosphate [periplasm] | several | - | UhpT [locus_1885] | -
Glycolate transport via proton symport, reversible (periplasm) | Glycolate [periplasm] + H+ [periplasm] <=> Glycolate [cytosol] + H+ [cytosol] | several | - | LldP [locus_1950] or GlcA [locus_2238] | -
Glycolate transport via sodium symport (periplasm) | Glycolate [periplasm] + Sodium [periplasm] => Glycolate [cytosol] + Sodium [cytosol] | several | - | ActP [locus_1090] | -
L-galactonate transport via proton symport (periplasm) | L-Galactonate [periplasm] + H+ [periplasm] => L-Galactonate [cytosol] + H+ [cytosol] | several | - | YjjL [locus_2439] | -
D-galactonate transport via proton symport (periplasm) | D-Galactonate [periplasm] + H+ [periplasm] => D-Galactonate [cytosol] + H+ [cytosol] | several | - | DgoT [locus_1858] | -
Glycerol transport via channel (periplasm) | Glycerol [cytosol] <=> Glycerol [periplasm] | several | - | GlpF [locus_2874] (can also be spontaneous) | -
D-galactarte transport via proton symport, reversible (periplasm) | D-Galactarate [periplasm] + H+ [periplasm] <=> D-Galactarate [cytosol] + H+ [cytosol] | several | - | GudP [locus_481] or GarP [locus_1709] | -
Glycine transport in via proton symport (periplasm) | Glycine [periplasm] + H+ [periplasm] => Glycine [cytosol] + H+ [cytosol] | several | - | CycA [locus_1237] or YeaV [locus_583] | -
Glycine transport in via proton symport (periplasm) | Glycine [periplasm] + H+ [periplasm] <=> Glycine [cytosol] + H+ [cytosol] | several | - | - | -
Glycine transport in via sodium symport (periplasm) | Glycine [periplasm] + Sodium [periplasm] => Glycine [cytosol] + Sodium [cytosol] | several | - | YaaJ [locus_2385] | -
D-galacturonate transport via proton symport, reversible (periplasm) | D-Galacturonate [periplasm] + H+ [periplasm] <=> D-Galacturonate [cytosol] + H+ [cytosol] | several | - | ExuT [locus_1742] | -
D-galactose transport via ABC system (periplasm) | ATP [cytosol] + D-Galactose [periplasm] + H2O [cytosol] => ADP [cytosol] + D-Galactose [cytosol] + H+ [cytosol] + Phosphate [cytosol] | several | 3.6.3.17 | (MglA [locus_2537] and MglB [locus_2536] and MglC [locus_2538]) or (YjfF [locus_3417] and YtfQ [locus_3414] and YtfR [locus_3415] and YtfT [locus_3416]) | -
D-galactose transport in via proton symport (periplasm) | D-Galactose [periplasm] + H+ [periplasm] => D-Galactose [cytosol] + H+ [cytosol] | several | - | GalP [locus_2203] | -
D-glucarate transport via proton symport, reversible (periplasm) | D-Glucarate [periplasm] + H+ [periplasm] <=> D-Glucarate [cytosol] + H+ [cytosol] | several | - | GarP [locus_1709] or GudP [locus_481] | -
D-Glucosamine 6-phosphate transport via phosphate antiport (periplasm) | D-Glucosamine 6-phosphate [periplasm] + 2 Phosphate [cytosol] => D-Glucosamine 6-phosphate [cytosol] + 2 Phosphate [periplasm] | several | - | UhpT [locus_1885] | -
D-glucosamine transport via PEP:Pyr PTS (periplasm) | D-Glucosamine [periplasm] + Phosphoenolpyruvate [cytosol] => D-Glucosamine 6-phosphate [cytosol] + Pyruvate [cytosol] | several | - | ManX [locus_565] and ManY [locus_564] and ManZ [locus_563] and PtsH [locus_1412] and PtsI [locus_1411] | -
Guanosine transport in via proton symport (periplasm) | Guanosine [periplasm] + H+ [periplasm] => Guanosine [cytosol] + H+ [cytosol] | several | - | NupG [locus_2227] | -
D-gluconate transport via proton symport, reversible (periplasm) | D-Gluconate [periplasm] + H+ [periplasm] <=> D-Gluconate [cytosol] + H+ [cytosol] | several | - | GntP [locus_2481] or GntU [locus_2603] or GntT [locus_2623] or IdnT [locus_3451] | -
D-glucuronate transport via proton symport, reversible (periplasm) | D-Glucuronate [periplasm] + H+ [periplasm] <=> D-Glucuronate [cytosol] + H+ [cytosol] | several | - | KdgT [locus_2857] or ExuT [locus_1742] | -
D-glucose transport via ABC system (periplasm) | ATP [cytosol] + D-Glucose [periplasm] + H2O [cytosol] => ADP [cytosol] + D-Glucose [cytosol] + H+ [cytosol] + Phosphate [cytosol] | several | 3.6.3.17 | MglA [locus_2537] and MglB [locus_2536] and MglC [locus_2538] | -
H2O transport via diffusion (periplasm) | H2O [periplasm] <=> H2O [cytosol] | several | - | AqpZ [locus_169] (can also be spontaneous) | -
H2s transport (periplasm) | Hydrogen sulfide [cytosol] => Hydrogen sulfide [periplasm] | several | - | none (spontaneous) | -
Guanine transport in via proton symport (periplasm) | Guanine [periplasm] + H+ [periplasm] => Guanine [cytosol] + H+ [cytosol] | several | - | XanP [locus_1899] | -
Guanine transport via diffusion (periplasm) | Guanine [periplasm] <=> Guanine [cytosol] | several | - | - | -
Hydrogen transport diffusion (periplasm) | Hydrogen [periplasm] <=> Hydrogen [cytosol] | several | - | none (spontaneous) | -
D-glucose transport via PEP:Pyr PTS (periplasm) | D-Glucose [periplasm] + Phosphoenolpyruvate [cytosol] => D-Glucose 6-phosphate [cytosol] + Pyruvate [cytosol] | several | - | (Crr [locus_1410] and MalX [locus_769] and PtsH [locus_1412] and PtsI [locus_1411]) or (Crr [locus_1410] and PtsG [locus_2778] and PtsH [locus_1412] and PtsI [locus_1411]) or (ManX [locus_565] and ManY [locus_564] and ManZ [locus_563] and PtsH [locus_1412] and PtsI [locus_1411]) | -
D-glucose transport in via proton symport (periplasm) | D-Glucose [periplasm] + H+ [periplasm] => D-Glucose [cytosol] + H+ [cytosol] | several | - | GalP [locus_2203] | -
Hypoxanthine transport (periplasm) | Hypoxanthine [periplasm] <=> Hypoxanthine [cytosol] | several | - | - | -
3-hydroxycinnamic acid transport via proton symport, reversible (periplasm) | 3-hydroxycinnamic acid [periplasm] + H+ [periplasm] <=> 3-hydroxycinnamic acid [cytosol] + H+ [cytosol] | several | - | MhpT [locus_4328] | -
L-idonate transport via proton symport, reversible (periplasm) | H+ [periplasm] + L-Idonate [periplasm] <=> H+ [cytosol] + L-Idonate [cytosol] | several | 3.6.3 | IdnT [locus_3451] | -
Hexanoate transport via proton symport, reversible (periplasm) | H+ [periplasm] + Hexanoate (n-C6:0) [periplasm] <=> H+ [cytosol] + Hexanoate (n-C6:0) [cytosol] | several | - | AtoE [locus_992] | -
L-histidine transport via ABC system (periplasm) | ATP [cytosol] + H2O [cytosol] + L-Histidine [periplasm] => ADP [cytosol] + H+ [cytosol] + L-Histidine [cytosol] + Phosphate [cytosol] | several | 3.6.3.21 | HisJ [locus_900] and HisM [locus_902] and HisP [locus_903] and HisQ [locus_901] | -
L-histidine reversible transport via proton symport (periplasm) | H+ [periplasm] + L-Histidine [periplasm] <=> H+ [cytosol] + L-Histidine [cytosol] | several | - | AroP [locus_1525] | -
L-isoleucine transport via ABC system (periplasm) | ATP [cytosol] + H2O [cytosol] + L-Isoleucine [periplasm] => ADP [cytosol] + H+ [cytosol] + L-Isoleucine [cytosol] + Phosphate [cytosol] | several | - | LivF [locus_3969] and LivG [locus_3968] and LivH [locus_3966] and LivJ [locus_3962] and LivM [locus_3967] | -
L-isoleucine reversible transport via proton symport (periplasm) | H+ [periplasm] + L-Isoleucine [periplasm] <=> H+ [cytosol] + L-Isoleucine [cytosol] | several | - | BrnQ [locus_2276] | -
L-glutamine transport via ABC system (periplasm) | ATP [cytosol] + L-Glutamine [periplasm] + H2O [cytosol] => ADP [cytosol] + L-Glutamine [cytosol] + H+ [cytosol] + Phosphate [cytosol] | several | 3.6.3.21 | GlnH [locus_103] and GlnP [locus_102] and GlnQ [locus_101] | -
L-homoserineserine efflux via proton symport | H+ [periplasm] + L-Homoserine [cytosol] => H+ [cytosol] + L-Homoserine [periplasm] | several | - | RhtA [locus_105] or RhtB [locus_3117] | -
Na+/myo-inositol symporter (periplasm) | Myo-Inositol [periplasm] + Sodium [periplasm] => Myo-Inositol [cytosol] + Sodium [cytosol] | several | - | YidK [locus_1872] | -
3-(3-hydroxyphenyl)propionate transport via proton symport, reversible (periplasm) | 3-(3-hydroxy-phenyl)propionate [periplasm] + H+ [periplasm] <=> 3-(3-hydroxy-phenyl)propionate [cytosol] + H+ [cytosol] | several | - | MhpT [locus_4328] | -
Inosine transport in via proton symport (periplasm) | H+ [periplasm] + Inosine [periplasm] => H+ [cytosol] + Inosine [cytosol] | several | - | NupG [locus_2227] | -
Inosine transport in via proton symport (periplasm) | H+ [periplasm] + Inosine [periplasm] <=> H+ [cytosol] + Inosine [cytosol] | several | - | XapB [locus_1423] | -
Isethionate transport via ABC system (periplasm) | ATP [cytosol] + H2O [cytosol] + Isethionic acid [periplasm] => ADP [cytosol] + H+ [cytosol] + Isethionic acid [cytosol] + Phosphate [cytosol] | several | - | (TauA [locus_4316] and TauB [locus_4317] and TauC [locus_4318]) or (SsuA [locus_233] and SsuB [locus_230] and SsuC [locus_231]) | -
KDO(2)-lipid IV A transport via ABC system (periplasm) | ATP [cytosol] + H2O [cytosol] + KDO(2)-lipid IV(A) [cytosol] => ADP [cytosol] + H+ [cytosol] + KDO(2)-lipid IV(A) [periplasm] + Phosphate [cytosol] | several | - | MsbA [locus_209] | -
L-lactate reversible transport via proton symport (periplasm) | H+ [periplasm] + L-Lactate [periplasm] <=> H+ [cytosol] + L-Lactate [cytosol] | several | - | LldP [locus_1950] or GlcA [locus_2238] | -
L-alanyl-D-glutamate transport in via proton symport (periplasm) | L-alanine-D-glutamate [periplasm] + H+ [periplasm] => L-alanine-D-glutamate [cytosol] + H+ [cytosol] | several | - | DtpA [locus_756] or DtpB [locus_4223] or YjdL [locus_1161] or DtpD [locus_4] | -
L-alanyl-L-glutamate transport in via proton symport (periplasm) | L-alanine-L-glutamate [periplasm] + H+ [periplasm] => L-alanine-L-glutamate [cytosol] + H+ [cytosol] | several | - | DtpA [locus_756] or DtpB [locus_4223] or YjdL [locus_1161] or DtpD [locus_4] | -
L-glutamate transport via ABC system (periplasm) | ATP [cytosol] + L-Glutamate [periplasm] + H2O [cytosol] => ADP [cytosol] + L-Glutamate [cytosol] + H+ [cytosol] + Phosphate [cytosol] | several | 3.6.3.21 | GltI [locus_3342] and GltJ [locus_3341] and GltK [locus_3340] and GltL [locus_3339] | -
4-aminobutyrate/glutamate antiport (periplasm) | 4-Aminobutanoate [cytosol] + L-Glutamate [periplasm] <=> 4-Aminobutanoate [periplasm] + L-Glutamate [cytosol] | several | - | GadC [locus_3908] | -
4-aminobutyrate transport in via proton symport (periplasm) | 4-Aminobutanoate [periplasm] + H+ [periplasm] => 4-Aminobutanoate [cytosol] + H+ [cytosol] | several | - | GabP [locus_347] | -
L-glutamate transport via proton symport, reversible (periplasm) | L-Glutamate [periplasm] + H+ [periplasm] <=> L-Glutamate [cytosol] + H+ [cytosol] | several | - | GltP [locus_1101] | -
L-leucine transport via ABC system (periplasm) | ATP [cytosol] + H2O [cytosol] + L-Leucine [periplasm] => ADP [cytosol] + H+ [cytosol] + L-Leucine [cytosol] + Phosphate [cytosol] | several | - | (LivF [locus_3969] and LivG [locus_3968] and LivH [locus_3966] and LivJ [locus_3962] and LivM [locus_3967]) or (LivF [locus_3969] and LivG [locus_3968] and LivH [locus_3966] and LivK [locus_3965] and LivM [locus_3967]) | -
L-leucine reversible transport via proton symport (periplasm) | H+ [periplasm] + L-Leucine [periplasm] <=> H+ [cytosol] + L-Leucine [cytosol] | several | - | BrnQ [locus_2276] | -